Acetoxolone
KEGG compound C17734
Also called: Acetylglycyrrhetinic acid

[Properties]
Formula: C32H48O5
Exact mass: 512.3502
Mol weight: 512.72

[Classification]
Anatomical Therapeutic Chemical (ATC) classification > A ALIMENTARY TRACT AND METABOLISM > A02 DRUGS FOR ACID RELATED DISORDERS > A02B DRUGS FOR PEPTIC ULCER AND GASTRO-OESOPHAGEAL REFLUX DISEASE (GORD) > A02BX Other drugs for peptic ulcer and gastro-oesophageal reflux disease (GORD) > A02BX09 Acetoxolone

[Comment]
ATC code: A02BX09

[Cross-references]
CAS: 6277-14-1
PubChem: 96024064
ChEBI: 81306
J-GLOBAL: J211.515H
